MNXR96007: R group artificial flux

Reaction: FADH2 [side 1] + (9Z)-hexadecenoyl-CoA [side 2] = FAD [side 1] + R group 4 Coenzyme A homo sapiens [side 2]
Not balanced or not checked. Transport between compartments.

The same reaction in each source database:
- BiGG ARTFR41 (R group artificial flux): Flavin adenine dinucleotide oxidized [mitochondrion] + R group 4 Coenzyme A homo sapiens [cytosol] = Hexadecenoyl-CoA (n-C16:1CoA) [cytosol] + Flavin adenine dinucleotide reduced [mitochondrion]
